Organism: Homo sapiens

Regulation collected from pathway and interaction resources:
- AR (Androgen receptor) regulates transcription of [this gene product] [HTRIdb; PMID 20610535]
- Transcription factors without a cited paper, each regulates transcription of [this gene product]: STAT1 [KEGG, PAZAR, DoRothEA confidence A]

Intercellular roles and location: intracellular

Target: ZFP30
Identifier: Q9Y2G7
Protein name: Zinc finger protein 30 homolog